Caption: Androgen and androgen receptor (AR) signaling in prostate cancer. (a) Domain structure of the AR protein, which contains a N-terminal domain (NTD), a DNA-binding domain (DBD), and a ligand-binding domain (LBD). The hinge region links the DBD with the LBD. (b) Androgen and AR signaling pathway in prostate cancer. Testosterone and adrenal androgens are converted to dihydrotesterone (DHT) by the 5α-reductase and 5α-dione pathways, respectively. DHT binds to AR and induces the dissociation of AR from heat shock protein (HSP). AR dimerizes and translocates into the nucleus, where it recognizes and binds to the androgen-response elements (AREs) of target promoters. AR target genes are involved in diverse biological processes, including cell growth, survival, and the inhibition of apoptosis. ↑, upregulation; ↓, downregulation.
Paper: Toward improving androgen receptor-targeted therapies in male-dominant hepatocellular carcinoma. Hong Zhang, et al. Drug Discov Today. ;26(6):1539-1546. PMC8222101, F1
Pathway figure: Toward improving androgen receptor-targeted therapies in male-dominant hepatocellular carcinoma
